Working hypothesis: PdgfrA regulates apoptosis through Atf5 and Gadd45b in Beta-cells
Pdgfrα deficiency in islet β-cells up-regulates apoptosis of beta-cells and disturbs glucose metabolism in B6 mice. Luyao Zhang, et al. Front Endocrinol (Lausanne). 2025;16(NA). PMC12605365, F7

Working hypothesis: Pdgfrα regulates apoptosis through Atf5 and Gadd45b in β-cells. Our findings illustrate that Pdx-Cre driven Pdgfrα deficiency reduces Atf5 expression by down-regulating PI3K. Atf5 reduction leads to downstream Gadd45b upregulation, which results in apoptosis of pancreatic islet β-cells from C57BL/6 mice and decreased insulin synthesis. Atf5 could also regulate anti-apoptotic gene Bcl2. These pathways, are either enhanced or reduced, leading to the dysregulated glucose metabolism and obesity in C57BL/6 mice

Candidate Homo sapiens genes, from OCR of the figure and alias matching: PDGFRA, ATF5, GADD45B, BCL2
Candidate Mus musculus genes, from OCR of the figure and alias matching: Pdgfra, Atf5, Gadd45b, Bcl2
